MIR95: innate immunity interactions
Curated in InnateDB. Organism: Homo sapiens.

- EGR1 interacts with MIR95 (physical association; MIR95 dna). chromatin immunoprecipitation assay, lymphocyte, chronic myeloid leukemia cell line, PMID 20811575